EC 3.5.4.11: pterin deaminase

Class: Hydrolases (EC 3.-.-.-) > Acting on carbon-nitrogen bonds, other than peptide bonds (EC 3.5.-.-) > In cyclic amidines (EC 3.5.4.-)
Reaction catalysed:
- a 2-amino-4-hydroxypteridine + H2O + H(+) = a 2,4-dihydroxypteridine + NH4(+)
Rhea reactions: 2-amino-4-hydroxypteridine + H2O + H(+) = 2,4-dihydroxypteridine + NH4(+) (RHEA:11904); a 2-amino-4-hydroxypteridine + H2O + H(+) = a 2,4-dihydroxypteridine + NH4(+) (RHEA:36055)
Comments:
- The animal enzyme is specific for pterin, isoxanthopterin and tetrahydropterin.
Cofactors recorded on its proteins: Zn(2+) (1), a divalent metal cation (1)

Swiss-Prot proteins (2 in 2 organisms):
- Rhizobium rhizogenes (strain K84 / ATCC BAA-868) (Agrobacterium radiobacter): codAch2 (B9J8S0)
- Unknown prokaryotic organism: P0CI72
